Compound: 4,4',6,6'-Tetranitro-2,2'-azoxytoluene
KEGG compound C16411

Properties:
- Formula: C14H10N6O9
- Exact mass: 406.0509
- Mol weight: 406.26

Reactions:
- 4 2-Hydroxylamino-4,6-dinitrotoluene + Oxygen <=> 2 4,4',6,6'-Tetranitro-2,2'-azoxytoluene + 4 H2O (R08038)

Pathways:
- Nitrotoluene degradation (map00633)

Cross-references:
- CAS: 35212-01-2
- PubChem: 47205709
- NIKKAJI: J697.736G
